Organism: Homo sapiens
Source: miRTarBase
Content: experimentally tested microRNA to target interactions; genes are those of the organism named

Weak evidence from HITS-CLIP, PMID 19536157 (9):
PXDC1, CDH5, FZR1, ARL6IP4, CFAP77, LINC02897, CHSY1, CACFD1, NKPD1

Weak evidence from HITS-CLIP, PMID 21572407 (1):
COL13A1

Weak evidence from HITS-CLIP, PMID 22927820 (1):
PKD1

Weak evidence from HITS-CLIP, PMID 23313552 (7):
- CIAO1 (cytosolic iron-sulfur assembly component 1)
- EIF3L (eukaryotic translation initiation factor 3 subunit L)
- FOLR1 (folate receptor alpha)
- PIM1 (Pim-1 proto-oncogene, serine/threonine kinase)
- PLA2G4A (phospholipase A2 group IVA)
- RPL37A (ribosomal protein L37a)
- ZNF185 (zinc finger protein 185 with LIM domain)

Weak evidence from HITS-CLIP, PMID 23824327 (22):
CYCS, EXOSC2, GNL1, WNT16, LONRF2, CDNF, ABLIM1, VDAC2, UNC13D, TAB1, PDE3A, DHTKD1, CPE, ELP6, CD84, VEGFB, THBD, IFNAR2, ERCC6L, WDR13, RAB3B, NAV1

Weak evidence from HITS-CLIP, PMID 24906430 (1):
- DPYSL5 (dihydropyrimidinase like 5)

Weak evidence from HITS-CLIP, PMID 27418678 (4):
- ARSD (arylsulfatase D)
- DARS1 (aspartyl-tRNA synthetase 1)
- NAA20 (N-alpha-acetyltransferase 20, NatB catalytic subunit)
- PTPN14 (protein tyrosine phosphatase non-receptor type 14)

Weak evidence from HITS-CLIP, PMID 28735896 (3):
KCNK5, MYH15, AKR1A1

Weak evidence from PAR-CLIP, PMID 20371350 (14):
AMER2, BCL2L12, MIDN, LINC02907, SOX11, RBM23, CC2D1B, SMC4, SLC18B1, FSCN1, TBC1D4, TMEM184A, CPNE5, ZNF703

Weak evidence from PAR-CLIP, PMID 21572407 (6):
- DCUN1D3 (defective in cullin neddylation 1 domain containing 3)
- HAND1 (heart and neural crest derivatives expressed 1)
- HEYL (hes related family bHLH transcription factor with YRPW motif like)
- PPP1R12A (protein phosphatase 1 regulatory subunit 12A)
- SENP5 (SUMO specific peptidase 5)
- SUMO1 (small ubiquitin like modifier 1)

Weak evidence from PAR-CLIP, PMID 22012620 (5):
CRIPTO3, PUM2, RAB15, S100A2, ZNF546

Weak evidence from PAR-CLIP, PMID 22100165 (1):
APCDD1

Weak evidence from PAR-CLIP, PMID 22291592 (5):
PNMA8B SLC2A13 EDAR TMEM151A MAP1LC3B

Weak evidence from PAR-CLIP, PMID 23446348 (9):
ABCG8, CREBZF, FBXO41, IRAK4, PGPEP1, PPP1R15B, TMEM145, TUBB4A, ZXDB

Weak evidence from PAR-CLIP, PMID 23592263 (106):
ADISSP, ADO, ALKBH5, ARSK, ASB16, ASXL1, ATXN1L, ATXN7L3, B4GALT1, BCAS4, BRSK2, BTG2, C5orf24, CALML3, CALR, CARM1, CBX5, CDC42SE1, CES2, CHAC1, CLCN5, CPLX1, CREBRF, CRTAP, CYP20A1,
DPH2, DPM2, DTX2, EEF1A1, ENG, FAM131B, FN3K, GFER, GJB1, GLG1, GPR20, GXYLT2, HDLBP, HIVEP3, HOXC4, HOXD3, ID3, JADE2, KCNK3, KIAA0513, KLLN, KRT80, LHPP, LNPK, MBD4,
MEX3A, MLLT1, MLXIP, MORN4, MRPL34, MTHFSD, NCR3LG1, NECAP1, NSUN4, NUFIP2, PACSIN1, PAX2, PGAM4, PIP4K2A, PITPNM3, PLXNA1, POU3F1, POU3F3, PPM1H, PPM1L, PPP1R14A, PRICKLE4, PSMD3, RAC1, RAI1,
RESF1, RNF157, SAR1B, SDF4, SESN2, SETD1B, SIRPG, SLC30A7, SLC35H1, SLC38A4, SLFN12L, SP2, SPRED1, SREBF2, SSTR1, STOML3, SYT7, TAF1D, TBC1D13, TBC1D25, TEAD1, TMEM109, TMPRSS5, TOMM20, TP53,
TPI1, U2AF2, WAC, WNT7B, ZNF444, ZNF710

Weak evidence from PAR-CLIP, PMID 26701625 (72):
AHDC1, PGAM1, MAP4, CELF1, PTGES2, CBX6, SOWAHC, ZFP36, HIC2, HNRNPUL1, TRPV2, ZBTB7A, BCL2L1, ZNF740, S100A16, MAFK, WDR82, NONO, NACC2, BBS5, FKBP8, CHCHD10, NFIC, ZC3H7B, TBL3,
HCN2, GTF3C1, USP22, SELENON, LIMK1, AGO2, TOB2, CALM3, NDRG1, HMGA1, MCL1, MLF2, NACC1, ITM2C, TRAF7, ZNF471, ELFN2, CDCP1, FZD7, MAP2K7, SLC25A22, PRAG1, CAPN15, CDKN1A, TM9SF4,
CFL1, SFN, ZNF496, SARS1, ACACA, IFITM3, POLR2F, STIP1, RPAP1, HNRNPA0, KLHDC10, SBNO1, PTPN9, CBX8, NFE2L1, RANGAP1, LARP1, MCM5, GAN, BCAP31, MAPKAPK2, IP6K1

Weak evidence from PAR-CLIP, PMID 27292025 (17):
NF2, NDUFB11, DPPA4, S100A11, RAD51, TRMT2B, KLF13, CTDSP2, NBPF11, BCL2L11, ADGRL1, POU4F1, MNT, MDK, MYBL2, IL31RA, POFUT3

microRNA: hsa-miR-4763-3p
